lss, lanosterol synthase (2,3-oxidosqualene-lanosterol cyclase) (Danio rerio)

Lipid-related gene in the LIPID MAPS Proteome Database (LMP012263). Gene ID 795400. UniProt A4FVM4.

GO function: intramolecular transferase activity (IEA)
Domains: Prenyltransferase/squalene oxidase; Squalene cyclase; Terpene synthase, conserved site; Terpenoid cyclases/protein prenyltransferase alpha-alpha toroid